zinniol
Homo sapiens, Comparative Toxicogenomics Database, MeSH C051798

Effects on cell and tissue processes:
- [[Polystyrenes results in increased abundance of Microplastics] which affects metabolic process] which affects the abundance of zinniol, in Liver, Epithelial Cells, Cell Line, Transformed (PMID 38065500)
